One subsystem of iCHOv1, a genome-scale metabolic model of Cricetulus griseus: 1433 reactions and 225 genes (part 9 of 9).

1240. Sodium transport (uniport)
   Sodium [extracellular space] ⇌ Sodium [cytosol]
   Genes: Slc5a1 or Slc5a5
   Rhea 34963, 34966; MetaNetX MNXR101804

1241. Sodium proton antiporter  HNA is 11
   H+ [extracellular space] + Sodium [cytosol] ⇌ H+ [cytosol] + Sodium [extracellular space]
   Genes: Slc9a3 or Slc9a2 or Slc9a1 or Slc9a4 or Slc9a5 or Slc9a6 or Slc9a7 or Slc9a8 or Slc9a9
   Rhea 29422, 29420; MetaNetX MNXR101803

1242. Sodium/ammonium proton antiporter
   Sodium [cytosol] + Ammonium [extracellular space] ⇌ Sodium [extracellular space] + Ammonium [cytosol]
   Genes: Slc9a3 or Slc9a2 or Slc9a1 or Slc9a4
   MetaNetX MNXR101916

1243. Ammonia transport via proton antiport
   H+ [extracellular space] + Ammonium [cytosol] ⇌ H+ [cytosol] + Ammonium [extracellular space]
   Genes: Rhag or Rhbg
   MetaNetX MNXR101951

1244. Xenobiotic transport
   Nifedipine c [extracellular space] ⇌ Nifedipine c [cytosol]
   MetaNetX MNXR101962

1245. NO transport (diffusion)
   Nitric oxide [extracellular space] ⇌ Nitric oxide [cytosol]
   MetaNetX MNXR101998

1246. Xenobiotic transport
   Naphthalene [extracellular space] ⇌ Naphthalene [cytosol]
   MetaNetX MNXR102014

1247. Norepinephrine sulfate transport (diffusion)
   Sulfate derivative of norepinephrine [cytosol] → Sulfate derivative of norepinephrine [extracellular space]
   MetaNetX MNXR102015

1248. Superoxide anion transport via diffusion (extracellular)
   Superoxide anion [cytosol] ⇌ Superoxide anion [extracellular space]
   MetaNetX MNXR102089

1249. O2 transport  diffusion
   O2 [extracellular space] ⇌ O2 [cytosol]
   MetaNetX MNXR102090

1250. Oagd3 hs transport
   9-O-Acetylated GD3 [cytosol] ⇌ 9-O-Acetylated GD3 [extracellular space]
   MetaNetX MNXR102105

1251. Oagt3 hs transport
   9-O-Acetylated GT3 [cytosol] ⇌ 9-O-Acetylated GT3 [extracellular space]
   MetaNetX MNXR102107

1252. Octanoate transport via diffusion
   Octanoate (n-C8:0) [extracellular space] ⇌ Octanoate (n-C8:0) [cytosol]
   Rhea 29761, 29762; MetaNetX MNXR99126

1253. Xenobiotic transport
   Omeprazole c [extracellular space] ⇌ Omeprazole c [cytosol]
   MetaNetX MNXR102184

1254. Xenobiotic transport
   Naphthalene epoxide [extracellular space] ⇌ Naphthalene epoxide [cytosol]
   MetaNetX MNXR102194

1255. 1-alkyl 2-acteylglycerol 3-phosphocholine transport
   1-alkyl 2-acteylglycerol 3-phosphocholine [extracellular space] ⇌ 1-alkyl 2-acteylglycerol 3-phosphocholine [cytosol]
   MetaNetX MNXR102328

1256. Phosphatidylethanolamine transport
   Phosphatidylethanolamine [extracellular space] ⇌ Phosphatidylethanolamine [cytosol]
   MetaNetX MNXR102504

1257. Phosphatidylcholine transporter
   ATP [cytosol] + H2O [cytosol] + Phosphatidylcholine [cytosol] → ADP [cytosol] + H+ [cytosol] + Phosphatidylcholine [extracellular space] + Phosphate [cytosol]
   Genes: Abcb4
   MetaNetX MNXR102420

1258. Phosphatidylglycerol transport
   Phosphatidylglycerol(1-) [extracellular space] ⇌ Phosphatidylglycerol(1-) [cytosol]
   Rhea 39744, 39746; MetaNetX MNXR102545

1259. Phosphatidylethanolamine flippase
   ATP [cytosol] + H2O [cytosol] + Phosphatidylethanolamine [extracellular space] → ADP [cytosol] + H+ [cytosol] + Phosphatidylethanolamine [cytosol] + Phosphate [cytosol]
   Genes: (Atp8a2 and Cdc50a) or (Atp8b1 and Cdc50a) or (Atp8a1 and Cdc50a) or (Atp8b1 and Cdc50b) or (Atp8a1 and Cdc50b)
   MetaNetX MNXR102478

1260. Xenobiotic transport
   Perillyl alcohol [extracellular space] ⇌ Perillyl alcohol [cytosol]
   MetaNetX MNXR102496

1261. PHEACGLN extracellular transport via diffusion
   Alpha-N-Phenylacetyl-L-glutamine [cytosol] ⇌ Alpha-N-Phenylacetyl-L-glutamine [extracellular space]
   MetaNetX MNXR102621

1262. Heme transport
   Protoheme C34H30FeN4O4 [extracellular space] ⇌ Protoheme C34H30FeN4O4 [cytosol]
   Genes: Slc46a1 or Flvcr1
   MetaNetX MNXR102625

1263. Phylloquinone transport
   ATP [cytosol] + H2O [cytosol] + Phylloquinone [extracellular space] → ADP [cytosol] + H+ [cytosol] + Phylloquinone [cytosol] + Phosphate [cytosol]
   MetaNetX MNXR102652

1264. Fatty acid transport via diffusion
   Phytanic acid [extracellular space] ⇌ Phytanic acid [cytosol]
   MetaNetX MNXR102660

1265. (R)-Pantetheine Amidohydrolase, EC 3.5.1.92
   H2O + Pantetheine → Cysteamine + (R)-Pantothenate  (extracellular space)
   Rhea 13448, 13447; KEGG R02973; MetaNetX MNXR103049

1266. Cysteamine:Oxygen Oxidoreductase, Extracellular, EC 1.13.11.19
   Cysteamine + O2 → H+ + Hypotaurine; 2-Aminoethanesulfinic acid  (extracellular space)
   MetaNetX MNXR96988

1267. Pantothenate sodium symporter  II
   2 Sodium [extracellular space] + (R)-Pantothenate [extracellular space] → 2 Sodium [cytosol] + (R)-Pantothenate [cytosol]
   Genes: Slc5a6
   MetaNetX MNXR103052

1268. Transport of (R)-Pantothenate
   (R)-Pantothenate [extracellular space] ⇌ (R)-Pantothenate [cytosol]
   Rhea 34978, 34975; MetaNetX MNXR103051

1269. Pantothenate sodium symporter
   Sodium [extracellular space] + (R)-Pantothenate [extracellular space] ⇌ Sodium [cytosol] + (R)-Pantothenate [cytosol]
   Rhea 29927, 29930; MetaNetX MNXR103054

1270. Pantothenate sodium symporter  II
   ATP [cytosol] + H2O [cytosol] + 2 Sodium [extracellular space] + (R)-Pantothenate [extracellular space] → ADP [cytosol] + H+ [cytosol] + 2 Sodium [cytosol] + Phosphate [cytosol] + (R)-Pantothenate [cytosol]
   Genes: Slc5a6
   MetaNetX MNXR103055

1271. Phosphatidylserine flippase
   ATP [cytosol] + H2O [cytosol] + Phosphatidylserine [extracellular space] → ADP [cytosol] + H+ [cytosol] + Phosphate [cytosol] + Phosphatidylserine [cytosol]
   Genes: (Atp8a2 and Cdc50a) or (Atp8b1 and Cdc50a) or (Atp8a1 and Cdc50a) or (Atp8b1 and Cdc50b) or (Atp8a1 and Cdc50b) or (Atp11c and Cdc50a) or (Atp11c and Cdc50b)
   Rhea 38570, 38567; MetaNetX MNXR103248

1272. Phosphatidylserine transport
   Phosphatidylserine [extracellular space] ⇌ Phosphatidylserine [cytosol]
   Rhea 38666, 38665; MetaNetX MNXR103315

1273. Progesterone transport
   Prgstrn c [extracellular space] ⇌ Prgstrn c [cytosol]
   MetaNetX MNXR103168

1274. Putrescine excretion  cytosol to extracellular
   Putrescine [cytosol] ⇌ Putrescine [extracellular space]
   MetaNetX MNXR103339

1275. Fatty acid transport via diffusion
   Pentadecanoate C150 [extracellular space] ⇌ Pentadecanoate C150 [cytosol]
   MetaNetX MNXR103325

1276. Phosphopantetheine Adenylyltransferase, Extracellular, EC 2.7.7.3
   ATP + H+ + Pantetheine 4'-phosphate → Dephospho-CoA + Diphosphate  (extracellular space)
   Rhea 19803, 19802; KEGG R03035; MetaNetX MNXR95892

1277. Pyridoxamine transport via diffusion
   Pyridoxamine [extracellular space] ⇌ Pyridoxamine [cytosol]
   Rhea 28468, 28467; MetaNetX MNXR103358

1278. Phosphate transport in/out via three Na+ symporter
   3 Sodium [extracellular space] + Phosphate [extracellular space] ⇌ 3 Sodium [cytosol] + Phosphate [cytosol]
   Genes: Slc17a4 or Slc17a2 or Slc17a3 or Slc34a2 or Slc17a1 or Slc34a1
   MetaNetX MNXR102874

1279. Transport of ubiquinol into lymph
   Ubiquinol-10 [cytosol] ⇌ Ubiquinol-10 [extracellular space]
   MetaNetX MNXR103390

1280. Pyridoxine transport via diffusion
   Pyridoxine [extracellular space] ⇌ Pyridoxine [cytosol]
   Rhea 28472, 28470; MetaNetX MNXR103364

1281. Pyridoxal transport via diffusion
   Pyridoxal [extracellular space] ⇌ Pyridoxal [cytosol]
   Rhea 28462, 28465; MetaNetX MNXR103370

1282. Phosphate transport in/out via Na+ symporter
   1.5 Sodium [extracellular space] + Phosphate [extracellular space] ⇌ 1.5 Sodium [cytosol] + Phosphate [cytosol]
   Genes: Slc20a2 or Slc20a1
   MetaNetX MNXR102875

1283. Phosphate transport in/out via two Na+ symporter
   2 Sodium [extracellular space] + Phosphate [extracellular space] ⇌ 2 Sodium [cytosol] + Phosphate [cytosol]
   Genes: Slc34a3 or Slc20a2 or Slc20a1
   MetaNetX MNXR102876

1284. Ribitol transport via passive diffusion
   Ribitol [cytosol] → Ribitol [extracellular space]
   MetaNetX MNXR103438

1285. Fatty acid retinol efflux
   Fatty acid retinol [cytosol] → Fatty acid retinol [extracellular space]
   MetaNetX MNXR103996

1286. Fatty acid retinol efflux (9-cis)
   Fatty acid 9-cis-retinol [cytosol] → Fatty acid 9-cis-retinol [extracellular space]
   MetaNetX MNXR103997

1287. Fatty acid retinol efflux (11-cis)
   Fatty acid 11-cis-retinol [cytosol] → Fatty acid 11-cis-retinol [extracellular space]
   MetaNetX MNXR103998

1288. Retinoyl glucuronide efflux
   Retinoyl glucuronide [cytosol] → Retinoyl glucuronide [extracellular space]
   MetaNetX MNXR104009

1289. Retinol transport via faciliated diffusion
   All-trans-Retinol [extracellular space] → All-trans-Retinol [cytosol]
   MetaNetX MNXR104012

1290. D-ribose transport via diffusion
   D-Ribose [extracellular space] ⇌ D-Ribose [cytosol]
   MetaNetX MNXR104036

1291. Ribose transport in via proton symporter
   H+ [extracellular space] + D-Ribose [extracellular space] → H+ [cytosol] + D-Ribose [cytosol]
   MetaNetX MNXR104037

1292. S2l2fn2m2masn transport, Golgi to extracellular
   PA6 [golgi apparatus] → PA6 [extracellular space]
   MetaNetX MNXR104153

1293. RTOTAL2 transport
   R total 2 position [extracellular space] ⇌ R total 2 position [cytosol]
   Rhea 38882, 38879; MetaNetX MNXR127302

1294. RTOTAL3 transport
   R total 3 position [extracellular space] ⇌ R total 3 position [cytosol]
   Rhea 38882, 38879; MetaNetX MNXR127302

1295. Sarcosine transport (extracellular to cytosol)
   Sarcosine [extracellular space] → Sarcosine [cytosol]
   MetaNetX MNXR104273

1296. D sorbitol transport via passive diffusion
   D-Sorbitol [extracellular space] ⇌ D-Sorbitol [cytosol]
   MetaNetX MNXR104288

1297. Selenate transport via sodium symport
   3 Sodium [extracellular space] + Selenate [extracellular space] ⇌ 3 Sodium [cytosol] + Selenate [cytosol]
   Genes: Slc13a1
   MetaNetX MNXR104326

1298. Exit of sulfocysteine into extra-cellular space
   S-Sulfo-L-cysteine [cytosol] ⇌ S-Sulfo-L-cysteine [extracellular space]
   MetaNetX MNXR104356

1299. Sphingosylphosphorylcholine transport (diffusion)
   Sphingosylphosphorylcholine [cytosol] ⇌ Sphingosylphosphorylcholine [extracellular space]
   MetaNetX MNXR104478

1300. Sph1p transport
   Sphinganine 1 phosphate [cytosol] ⇌ Sphinganine 1 phosphate [extracellular space]
   Rhea 38673, 38672; MetaNetX MNXR104482

1301. Sphingosine-1-phosphate transport
   Sphingosine 1-phosphate [cytosol] ⇌ Sphingosine 1-phosphate [extracellular space]
   MetaNetX MNXR104490

1302. Spermidine excretion  cytosol to extracellular
   Spermidine [cytosol] ⇌ Spermidine [extracellular space]
   Rhea 35040, 35039; MetaNetX MNXR104495

1303. Absorption for spermine across the basolateral side
   Spermine [extracellular space] ⇌ Spermine [cytosol]
   MetaNetX MNXR104502

1304. Succinate transport via sodium symport
   2 Sodium [extracellular space] + Succinate [extracellular space] ⇌ 2 Sodium [cytosol] + Succinate [cytosol]
   Genes: Slc13a2 or Slc13a3 or Slc13a5
   MetaNetX MNXR104624

1305. Succinate transport via sodium symport
   3 Sodium [extracellular space] + Succinate [extracellular space] ⇌ 3 Sodium [cytosol] + Succinate [cytosol]
   Genes: Slc13a3 or Slc13a2
   MetaNetX MNXR104625

1306. Thiocyanate transport via diffusion (cytosol to extracellular)
   Thiocyanate [cytosol] → Thiocyanate [extracellular space]
   MetaNetX MNXR104749

1307. Fatty acid transport via diffusion
   Tetracosahexaenoic acid, n-3 [extracellular space] ⇌ Tetracosahexaenoic acid, n-3 [cytosol]
   MetaNetX MNXR104783

1308. D-tagatose uptake via diffusion
   D-Tagatose [extracellular space] → D-Tagatose [cytosol]
   MetaNetX MNXR104707

1309. Triacylglycerol transport
   Triglyceride [extracellular space] ⇌ Triglyceride [cytosol]
   Rhea 39013, 39014; MetaNetX MNXR104713

1310. Fatty acid transport via diffusion
   Tetracosapentaenoic acid, n-3 [extracellular space] ⇌ Tetracosapentaenoic acid, n-3 [cytosol]
   MetaNetX MNXR104787

1311. Xenobiotic transport
   Paclitaxel [extracellular space] ⇌ Paclitaxel [cytosol]
   MetaNetX MNXR104736

1312. Fatty acid transport via diffusion
   Tetracosapentaenoic acid, n-6 [extracellular space] ⇌ Tetracosapentaenoic acid, n-6 [cytosol]
   MetaNetX MNXR104791

1313. Fatty acid transport via diffusion
   Tetracosatetraenoic acid n-6 [extracellular space] ⇌ Tetracosatetraenoic acid n-6 [cytosol]
   MetaNetX MNXR104795

1314. Thymidine transport in via sodium symport
   Sodium [extracellular space] + Thymidine [extracellular space] → Sodium [cytosol] + Thymidine [cytosol]
   Genes: LOC100751684 or Slc28a2
   MetaNetX MNXR104819

1315. Thymd transport
   Thymidine [extracellular space] ⇌ Thymidine [cytosol]
   Genes: Slc29a2 or LOC100754792
   MetaNetX MNXR104821

1316. Thymidine transport (1:2 Na/Thymd cotransport)
   2 Sodium [extracellular space] + Thymidine [extracellular space] → 2 Sodium [cytosol] + Thymidine [cytosol]
   Genes: LOC100758335
   MetaNetX MNXR104820

1317. Thiamine transport in via proton  antiport
   H+ [cytosol] + Thiamin [extracellular space] ⇌ H+ [extracellular space] + Thiamin [cytosol]
   Genes: Slc19a2 or LOC100757463
   MetaNetX MNXR138864

1318. Thymine reversible transport via facilated diffusion
   Thymine [extracellular space] ⇌ Thymine [cytosol]
   Genes: Slc29a2 or LOC100754792
   MetaNetX MNXR104853

1319. Urea transport via facilitate diffusion
   Urea [extracellular space] ⇌ Urea [cytosol]
   Genes: LOC100773795 or LOC100774089 or Slc5a5 or Slc5a1 or Aqp8 or Aqp9 or Aqp10 or Aqp7 or Aqp3
   Rhea 32802, 32799; MetaNetX MNXR105156

1320. Urea, water cotransport
   H2O [extracellular space] + Urea [extracellular space] ⇌ H2O [cytosol] + Urea [cytosol]
   Genes: Slc5a1
   Rhea 32802, 32799; MetaNetX MNXR105156

1321. Uridine facilated transport in cytosol
   Uridine [extracellular space] ⇌ Uridine [cytosol]
   Genes: Slc29a2 or LOC100754792
   MetaNetX MNXR105165

1322. Uridine transport in via sodium symport
   Sodium [extracellular space] + Uridine [extracellular space] → Sodium [cytosol] + Uridine [cytosol]
   Genes: LOC100751684 or Slc28a2
   MetaNetX MNXR105167

1323. Uridine transport in via sodium symport (1:2)
   2 Sodium [extracellular space] + Uridine [extracellular space] → 2 Sodium [cytosol] + Uridine [cytosol]
   Genes: LOC100758335
   MetaNetX MNXR105168

1324. Fatty acid transport via diffusion
   Timnodonic acid C20:5, n-3 [extracellular space] ⇌ Timnodonic acid C20:5, n-3 [cytosol]
   MetaNetX MNXR104905

1325. Fatty acid transport via diffusion
   Vaccenic acid [extracellular space] ⇌ Vaccenic acid [cytosol]
   MetaNetX MNXR105180

1326. Xenobiotic transport
   Tolbutamide c [extracellular space] ⇌ Tolbutamide c [cytosol]
   MetaNetX MNXR104915

1327. Urate export from cytosol
   Urate [cytosol] → Urate [extracellular space]
   MetaNetX MNXR105145

1328. Uracil transport via facilated diffusion
   Uracil [extracellular space] ⇌ Uracil [cytosol]
   Genes: Slc29a2 or LOC100754792
   Rhea 27320, 28622; MetaNetX MNXR105147

1329. Vitamin D2 release
   Vitamin D2; ergocalciferol [cytosol] → Vitamin D2; ergocalciferol [extracellular space]
   MetaNetX MNXR105201

1330. Vitamin D3 release
   Calciol; (+)-Vitamin D3 [cytosol] ⇌ Calciol; (+)-Vitamin D3 [extracellular space]
   MetaNetX MNXR105203

1331. Xylitol transport via passive diffusion
   Xylitol [extracellular space] ⇌ Xylitol [cytosol]
   MetaNetX MNXR105264

1332. D xylose reversible transport
   D-Xylose [extracellular space] ⇌ D-Xylose [cytosol]
   Genes: LOC100770570
   MetaNetX MNXR105270

1333. Gamma-Tocopherol (Vit. E) transport
   Gamma-Tocopherol [extracellular space] → Gamma-Tocopherol [cytosol]
   MetaNetX MNXR105272

1334. Xenobiotic transport
   Omega hydroxy dodecanoate (n-C12:0) [extracellular space] ⇌ Omega hydroxy dodecanoate (n-C12:0) [cytosol]
   MetaNetX MNXR105219

1335. Xenobiotic transport
   Omega hydroxy hexadecanoate (n-C16:0) [extracellular space] ⇌ Omega hydroxy hexadecanoate (n-C16:0) [cytosol]
   MetaNetX MNXR105220

1336. Omega hydroxy testosterone transport
   W hydroxy testosterone; 19-Hydroxytestosterone [cytosol] ⇌ W hydroxy testosterone; 19-Hydroxytestosterone [extracellular space]
   MetaNetX MNXR105221

1337. Xenobiotic transport
   Omega hydroxy tetradecanoate (n-C14:0) [extracellular space] ⇌ Omega hydroxy tetradecanoate (n-C14:0) [cytosol]
   MetaNetX MNXR105222

1338. Cholesterol ester transporter
   Cholesterol ester [extracellular space] ⇌ Cholesterol ester [cytosol]
   Rhea 39008, 39007; MetaNetX MNXR105237

1339. Cholesterol ester transporter
   Cholesterol ester [extracellular space] ⇌ Cholesterol ester [cytosol]
   Rhea 39008, 39007; MetaNetX MNXR105237

1340. 24 trihydroxy cholesterol transport
   7-alpha,24(S)-Dihydroxycholesterol [cytosol] ⇌ 7-alpha,24(S)-Dihydroxycholesterol [extracellular space]
   MetaNetX MNXR105239

1341. 25 trihydroxy cholesterol transport
   7-alpha,25-Dihydroxycholesterol [cytosol] ⇌ 7-alpha,25-Dihydroxycholesterol [extracellular space]
   MetaNetX MNXR105240

1342. Triiodothyronine sulfate transport (diffusion)
   Triiodothyronine sulfate [cytosol] → Triiodothyronine sulfate [extracellular space]
   MetaNetX MNXR104936

1343. 27 trihydroxy cholesterol transport
   7-alpha,27-Dihydroxycholesterol [cytosol] ⇌ 7-alpha,27-Dihydroxycholesterol [extracellular space]
   MetaNetX MNXR105241

1344. Glucuronidated compound transport
   ATP [cytosol] + H2O [cytosol] + Testosterone 3-glucosiduronic acid [cytosol] → ADP [cytosol] + H+ [cytosol] + Phosphate [cytosol] + Testosterone 3-glucosiduronic acid [extracellular space]
   Genes: Abcc1
   MetaNetX MNXR104955

1345. Sulfonated testosterone transport
   Tststerones c [cytosol] ⇌ Tststerones c [extracellular space]
   MetaNetX MNXR104958

1346. Testosterone transport
   Tststerone c [extracellular space] ⇌ Tststerone c [cytosol]
   MetaNetX MNXR104959

1347. Vesicular transport
   ApoA1 [cytosol] ⇌ ApoA1 [extracellular space]
   MetaNetX MNXR105391

1348. Thiosulfate transport via sodium symport
   3 Sodium [extracellular space] + Thiosulfate [extracellular space] ⇌ 3 Sodium [cytosol] + Thiosulfate [cytosol]
   Genes: Slc13a1
   MetaNetX MNXR104967

1349. ATP-binding Cassette (ABC) TCDB:3.A.1.208.9
   ATP [endoplasmic reticulum] + Bilirubin beta-diglucuronide [endoplasmic reticulum] + H2O [endoplasmic reticulum] → ADP [endoplasmic reticulum] + Bilirubin beta-diglucuronide [extracellular space] + H+ [endoplasmic reticulum] + Phosphate [endoplasmic reticulum]
   MetaNetX MNXR96252

1350. Facilitated diffusion
   FAD [extracellular space] ⇌ FAD [cytosol]
   MetaNetX MNXR99217

1351. Diffusion
   Pyridoxal 5'-phosphate [extracellular space] ⇌ Pyridoxal 5'-phosphate [cytosol]
   MetaNetX MNXR103359

1352. Facilitated diffusion
   UTP [cytosol] ⇌ UTP [extracellular space]
   MetaNetX MNXR105176

1353. ATP-binding Cassette (ABC) TCDB:3.A.1.204.5
   ATP [endoplasmic reticulum] + Chsterol c [endoplasmic reticulum] + H2O [endoplasmic reticulum] → ADP [endoplasmic reticulum] + Chsterol c [extracellular space] + H+ [endoplasmic reticulum] + Phosphate [endoplasmic reticulum]
   Rhea 39054, 39051; MetaNetX MNXR96713

1354. Thromboxane A2 transport
   Thromboxane A2 [extracellular space] ⇌ Thromboxane A2 [cytosol]
   MetaNetX MNXR104980

1355. Free diffusion
   Hydrosulfide [cytosol] ⇌ Hydrosulfide [extracellular space]
   MetaNetX MNXR105404

1356. Vesicular transport
   ATP [peroxisome/glyoxysome] + H2O [peroxisome/glyoxysome] + Taurocholic acid [peroxisome/glyoxysome] → ADP [peroxisome/glyoxysome] + H+ [peroxisome/glyoxysome] + Phosphate [peroxisome/glyoxysome] + Taurocholic acid [extracellular space]
   Rhea 50055, 50053; MetaNetX MNXR104744

1357. Resistance-Nodulation-Cell Division (RND) TCDB:2.A.65.1.1
   Bilirubin cytosol [extracellular space] + Sodium [extracellular space] → Bilirubin cytosol [cytosol] + Sodium [cytosol]
   MetaNetX MNXR105407

1358. Vesicular transport
   ATP [peroxisome/glyoxysome] + H2O [peroxisome/glyoxysome] + Taurochenodeoxycholate [peroxisome/glyoxysome] → ADP [peroxisome/glyoxysome] + H+ [peroxisome/glyoxysome] + Phosphate [peroxisome/glyoxysome] + Taurochenodeoxycholate [extracellular space]
   Rhea 50064, 50065; MetaNetX MNXR105431

1359. Bile acid intracellular transport
   Taurochenodeoxycholate [extracellular space] ⇌ Taurochenodeoxycholate [cytosol]
   MetaNetX MNXR104750

1360. ATP-binding Cassette (ABC) TCDB:3.A.1.201.2
   ATP [cytosol] + H2O [cytosol] + Taurochenodeoxycholate [cytosol] → ADP [cytosol] + H+ [cytosol] + Phosphate [cytosol] + Taurochenodeoxycholate [extracellular space]
   Rhea 50064, 50065; MetaNetX MNXR105431

1361. Glycoside-Pentoside-Hexuronide (GPH):Cation Symporter TCDB:2.A.28.1.1
   2 Sodium [extracellular space] + Taurochenodeoxycholate [extracellular space] → 2 Sodium [cytosol] + Taurochenodeoxycholate [cytosol]
   MetaNetX MNXR105479

1362. Transport reaction
   Xanthurenic acid [cytosol] ⇌ Xanthurenic acid [extracellular space]
   MetaNetX MNXR105432

1363. Concentrative Nucleoside Transporter (CNT) TCDB:2.A.41.2.3
   Deoxyadenosine [extracellular space] + Sodium [extracellular space] → Deoxyadenosine [cytosol] + Sodium [cytosol]
   MetaNetX MNXR105433

1364. Facilitated diffusion
   Folate [extracellular space] → Folate [cytosol]
   MetaNetX MNXR105408

1365. Concentrative Nucleoside Transporter (CNT) TCDB:2.A.41.2.3
   Deoxycytidine [extracellular space] + Sodium [extracellular space] → Deoxycytidine [cytosol] + Sodium [cytosol]
   MetaNetX MNXR105434

1366. Concentrative Nucleoside Transporter (CNT) TCDB:2.A.41.2.4
   Deoxyguanosine [extracellular space] + Sodium [extracellular space] → Deoxyguanosine [cytosol] + Sodium [cytosol]
   MetaNetX MNXR105435

1367. Tyramine O-sulfate transport (diffusion)
   Tyramine O-sulfate [cytosol] → Tyramine O-sulfate [extracellular space]
   MetaNetX MNXR104983

1368. ATP Exporter (ATP-E) TCDB:9.A.6.1.1
   ATP [cytosol] ⇌ ATP [extracellular space]
   MetaNetX MNXR96140

1369. Free diffusion
   Formaldehyde [extracellular space] ⇌ Formaldehyde [cytosol]
   MetaNetX MNXR99238

1370. Inorganic phosphate exchange, diffusion
   Phosphate [cytosol] → Phosphate [extracellular space]
   Rhea 32824, 32826; MetaNetX MNXR102871

1371. Glutathione transport
   Reduced glutathione [cytosol] → Reduced glutathione [extracellular space]
   MetaNetX MNXR100449

1372. Glycoside-Pentoside-Hexuronide (GPH):Cation Symporter TCDB:2.A.28.1.1
   Taurolithocholate [extracellular space] + 2 Sodium [extracellular space] → Taurolithocholate [cytosol] + 2 Sodium [cytosol]
   MetaNetX MNXR105481

1373. Glycoside-Pentoside-Hexuronide (GPH):Cation Symporter TCDB:2.A.28.1.1
   Glycolithocholate [extracellular space] + 2 Sodium [extracellular space] → Glycolithocholate [cytosol] + 2 Sodium [cytosol]
   MetaNetX MNXR105482

1374. Glycoside-Pentoside-Hexuronide (GPH):Cation Symporter TCDB:2.A.28.1.1
   Tauroursodeoxycholate [extracellular space] + 2 Sodium [extracellular space] → Tauroursodeoxycholate [cytosol] + 2 Sodium [cytosol]
   MetaNetX MNXR105483

1375. Glycoside-Pentoside-Hexuronide (GPH):Cation Symporter TCDB:2.A.28.1.1
   Glycoursodeoxycholate [extracellular space] + 2 Sodium [extracellular space] → Glycoursodeoxycholate [cytosol] + 2 Sodium [cytosol]
   MetaNetX MNXR105484

1376. Glycoside-Pentoside-Hexuronide (GPH):Cation Symporter TCDB:2.A.28.1.1
   Sulfochenodeoxycholate [extracellular space] + 2 Sodium [extracellular space] → Sulfochenodeoxycholate [cytosol] + 2 Sodium [cytosol]
   MetaNetX MNXR105485

1377. Utilized transport
   Bilirubin cytosol [extracellular space] → Bilirubin cytosol [cytosol]
   MetaNetX MNXR96262

1378. ATP-binding Cassette (ABC) TCDB:3.A.1.211.1
   GM4-pool [cytosol] + ATP [cytosol] + H2O [cytosol] → GM4-pool [extracellular space] + ADP [cytosol] + 2 H+ [cytosol] + Phosphate [cytosol]
   MetaNetX MNXR105497

1379. ATP-binding Cassette (ABC) TCDB:3.A.1.211.1
   ATP [cytosol] + Decanoate (n-C10:0) [cytosol] + H2O [cytosol] → ADP [cytosol] + Decanoate (n-C10:0) [extracellular space] + H+ [cytosol] + Phosphate [cytosol]
   MetaNetX MNXR105498

1380. ATP-binding Cassette (ABC) TCDB:3.A.1.208.15
   ATP [cytosol] + Reduced glutathione [cytosol] + H2O [cytosol] → ADP [cytosol] + Reduced glutathione [extracellular space] + H+ [cytosol] + Phosphate [cytosol]
   Rhea 29788, 29791; MetaNetX MNXR100447

1381. ATP-binding Cassette (ABC) TCDB:3.A.1.208.7
   ATP [cytosol] + H2O [cytosol] + Urate [cytosol] → ADP [cytosol] + H+ [cytosol] + Phosphate [cytosol] + Urate [extracellular space]
   MetaNetX MNXR105504

1382. Major Facilitator(MFS) TCDB:2.A.1.14.6
   Sodium [extracellular space] + Phosphate [extracellular space] → Sodium [cytosol] + Phosphate [cytosol]
   MetaNetX MNXR102849

1383. Concentrative Nucleoside Transporter (CNT) TCDB:2.A.41.2.3
   Deoxyuridine [extracellular space] + Sodium [extracellular space] → Deoxyuridine [cytosol] + Sodium [cytosol]
   MetaNetX MNXR106295

1384. Concentrative Nucleoside Transporter (CNT) TCDB:2.A.41.2.4
   Deoxyinosine [extracellular space] + Sodium [extracellular space] → Deoxyinosine [cytosol] + Sodium [cytosol]
   MetaNetX MNXR106296

1385. 4 aminobutyrate reversible transport in via proton symport
   4-Aminobutanoate [extracellular space] + H+ [extracellular space] ⇌ 4-Aminobutanoate [cytosol] + H+ [cytosol]
   Genes: LOC100765800 or LOC100766093
   Rhea 28916, 28917; MetaNetX MNXR94994

1386. ABUTt4 LPAREN 2 RPAREN r
   4-Aminobutanoate [extracellular space] + 2 Sodium [extracellular space] ⇌ 4-Aminobutanoate [cytosol] + 2 Sodium [cytosol]
   Genes: Slc6a13 or Slc6a1 or Slc6a11 or Slc6a12
   MetaNetX MNXR95192

1387. GABA secretion via secretory vesicle (ATP driven)
   3 4-Aminobutanoate [cytosol] + ATP [cytosol] + H2O [cytosol] → 3 4-Aminobutanoate [extracellular space] + ADP [cytosol] + H+ [cytosol] + Phosphate [cytosol]
   Genes: Slc32a1
   MetaNetX MNXR99916

1388. Fatty acid transport via diffusion
   Adrenic acid [extracellular space] ⇌ Adrenic acid [cytosol]
   MetaNetX MNXR95490

1389. Fatty acid electroneutral transport
   Adrenic acid [cytosol] + Sodium [cytosol] ⇌ Adrenic acid [extracellular space] + Sodium [extracellular space]
   Genes: Slc27a3 or Slc27a4 or Slc27a1 or Slc27a2 or Slc27a5 or Slc27a6
   MetaNetX MNXR99455

1390. Fatty acid transport via diffusion
   Arachidic acid [extracellular space] ⇌ Arachidic acid [cytosol]
   MetaNetX MNXR95921

1391. Fatty acid electroneutral transport
   Arachidic acid [cytosol] + Sodium [cytosol] ⇌ Arachidic acid [extracellular space] + Sodium [extracellular space]
   Genes: Slc27a5
   MetaNetX MNXR99453

1392. CREATt4 LPAREN 2 RPAREN r
   Creatine cytosol [extracellular space] + 2 Sodium [extracellular space] ⇌ Creatine cytosol [cytosol] + 2 Sodium [cytosol]
   Genes: Slc6a8
   MetaNetX MNXR96885

1393. Neurotransmitter:Sodium Symporter (NSS) TCDB:2.A.22.3.4
   Creatine cytosol [cytosol] ⇌ Creatine cytosol [extracellular space]
   MetaNetX MNXR96886

1394. L carnitine reversible transport
   L-Carnitine [extracellular space] ⇌ L-Carnitine [cytosol]
   Genes: LOC100755796
   Rhea 34962, 34960; MetaNetX MNXR96906

1395. L-carnitine outward transport (H+ antiport)
   L-Carnitine [cytosol] + H+ [extracellular space] → L-Carnitine [extracellular space] + H+ [cytosol]
   Genes: LOC100762019 or LOC100755213
   MetaNetX MNXR96910

1396. L-carnitine inward transport by Na+ symport
   L-Carnitine [extracellular space] + Sodium [extracellular space] → L-Carnitine [cytosol] + Sodium [cytosol]
   Genes: LOC100755796
   MetaNetX MNXR96911

1397. Fatty acid transport via diffusion
   Cervonic acid, C22:6 n-3 [extracellular space] ⇌ Cervonic acid, C22:6 n-3 [cytosol]
   MetaNetX MNXR96919

1398. Fatty acid electroneutral transport
   Cervonic acid, C22:6 n-3 [cytosol] + Sodium [cytosol] ⇌ Cervonic acid, C22:6 n-3 [extracellular space] + Sodium [extracellular space]
   Genes: Slc27a3 or Slc27a4 or Slc27a1 or Slc27a2 or Slc27a5 or Slc27a6
   MetaNetX MNXR99456

1399. Fatty acid transport via diffusion
   Dihomo-gamma-linolenic acid (n-6) [extracellular space] ⇌ Dihomo-gamma-linolenic acid (n-6) [cytosol]
   MetaNetX MNXR97504

1400. ATP-binding Cassette (ABC) TCDB:3.A.1.211.1
   ATP [cytosol] + Dihomo-gamma-linolenic acid (n-6) [cytosol] + H2O [cytosol] → ADP [cytosol] + Dihomo-gamma-linolenic acid (n-6) [extracellular space] + H+ [cytosol] + Phosphate [cytosol]
   MetaNetX MNXR105496

1401. Fatty acid transport via diffusion
   Elaidic acid [extracellular space] ⇌ Elaidic acid [cytosol]
   MetaNetX MNXR97915

1402. ATP-binding Cassette (ABC) TCDB:3.A.1.211.1
   ATP [cytosol] + Elaidic acid [cytosol] + H2O [cytosol] → ADP [cytosol] + Elaidic acid [extracellular space] + H+ [cytosol] + Phosphate [cytosol]
   MetaNetX MNXR105491

1403. Fatty acid electroneutral transport
   Hexadecanoate (n-C16:0) [cytosol] + Sodium [cytosol] ⇌ Hexadecanoate (n-C16:0) [extracellular space] + Sodium [extracellular space]
   Genes: Slc27a3 or Slc27a4 or Slc27a1 or Slc27a2 or Slc27a5 or Slc27a6
   MetaNetX MNXR99450

1404. Hexadecanoate  n C160  transport in via uniport
   Hexadecanoate (n-C16:0) [extracellular space] ⇌ Hexadecanoate (n-C16:0) [cytosol]
   Genes: Slc27a1 or Slc27a6
   Rhea 45257, 45256; MetaNetX MNXR99101

1405. ATP-binding Cassette (ABC) TCDB:3.A.1.211.1
   ATP [cytosol] + H2O [cytosol] + Hexadecanoate (n-C16:0) [cytosol] → ADP [cytosol] + H+ [cytosol] + Hexadecanoate (n-C16:0) [extracellular space] + Phosphate [cytosol]
   MetaNetX MNXR105487

1406. Fatty acid electroneutral transport
   Sodium [cytosol] + Octadecenoate (n-C18:1) [cytosol] ⇌ Sodium [extracellular space] + Octadecenoate (n-C18:1) [extracellular space]
   Genes: Slc27a1 or Slc27a4
   MetaNetX MNXR99451

1407. Octadecenoate  n C181  transport in via uniport
   Octadecenoate (n-C18:1) [extracellular space] ⇌ Octadecenoate (n-C18:1) [cytosol]
   Rhea 33658, 33655; MetaNetX MNXR99110

1408. ATP-binding Cassette (ABC) TCDB:3.A.1.211.1
   ATP [cytosol] + H2O [cytosol] + Octadecenoate (n-C18:1) [cytosol] → ADP [cytosol] + H+ [cytosol] + Octadecenoate (n-C18:1) [extracellular space] + Phosphate [cytosol]
   MetaNetX MNXR105488

1409. Fatty acid electroneutral transport
   Sodium [cytosol] + Octadecanoate (n-C18:0) [cytosol] ⇌ Sodium [extracellular space] + Octadecanoate (n-C18:0) [extracellular space]
   Genes: Slc27a1 or Slc27a4
   MetaNetX MNXR99452

1410. Octadecanoate  n C180  transport in via uniport
   Octadecanoate (n-C18:0) [extracellular space] ⇌ Octadecanoate (n-C18:0) [cytosol]
   Rhea 39807, 39808; MetaNetX MNXR99109

1411. Fatty acid electroneutral transport
   Lignoceric acid [cytosol] + Sodium [cytosol] ⇌ Lignoceric acid [extracellular space] + Sodium [extracellular space]
   Genes: Slc27a3 or Slc27a4 or Slc27a1 or Slc27a2 or Slc27a5 or Slc27a6
   MetaNetX MNXR99457

1412. Fatty acid transport via diffusion
   Lignoceric acid [extracellular space] ⇌ Lignoceric acid [cytosol]
   MetaNetX MNXR101065

1413. ATP-binding Cassette (ABC) TCDB:3.A.1.211.1
   ATP [cytosol] + H2O [cytosol] + Lignoceric acid [cytosol] → ADP [cytosol] + H+ [cytosol] + Lignoceric acid [extracellular space] + Phosphate [cytosol]
   MetaNetX MNXR105494

1414. Fatty acid electroneutral transport
   Sodium [cytosol] + Nervonic acid [cytosol] ⇌ Sodium [extracellular space] + Nervonic acid [extracellular space]
   Genes: Slc27a3 or Slc27a4 or Slc27a1 or Slc27a2 or Slc27a5 or Slc27a6
   MetaNetX MNXR99458

1415. Fatty acid transport via diffusion
   Nervonic acid [extracellular space] ⇌ Nervonic acid [cytosol]
   MetaNetX MNXR102024

1416. Hexadecenoate  n C161  transport in via uniport
   Hexadecenoate (n-C16:1) [extracellular space] ⇌ Hexadecenoate (n-C16:1) [cytosol]
   Genes: Slc27a1 or Slc27a6
   MetaNetX MNXR99102

1417. ATP-binding Cassette (ABC) TCDB:3.A.1.211.1
   ATP [cytosol] + H2O [cytosol] + Hexadecenoate (n-C16:1) [cytosol] → ADP [cytosol] + H+ [cytosol] + Hexadecenoate (n-C16:1) [extracellular space] + Phosphate [cytosol]
   MetaNetX MNXR105495

1418. Linoleic acid (n-C18:2) transport in via diffusion
   Linoleic acid (all cis C18:2) n-6 [extracellular space] ⇌ Linoleic acid (all cis C18:2) n-6 [cytosol]
   Rhea 45267, 45266; MetaNetX MNXR101107

1419. ATP-binding Cassette (ABC) TCDB:3.A.1.211.1
   ATP [cytosol] + H2O [cytosol] + Linoleic acid (all cis C18:2) n-6 [cytosol] → ADP [cytosol] + H+ [cytosol] + Linoleic acid (all cis C18:2) n-6 [extracellular space] + Phosphate [cytosol]
   MetaNetX MNXR105490

1420. Fatty acid transport via diffusion
   Alpha-Linolenic acid, C18:3, n-3 [extracellular space] ⇌ Alpha-Linolenic acid, C18:3, n-3 [cytosol]
   MetaNetX MNXR101110

1421. ATP-binding Cassette (ABC) TCDB:3.A.1.211.1
   ATP [cytosol] + H2O [cytosol] + Alpha-Linolenic acid, C18:3, n-3 [cytosol] → ADP [cytosol] + H+ [cytosol] + Alpha-Linolenic acid, C18:3, n-3 [extracellular space] + Phosphate [cytosol]
   MetaNetX MNXR105493

1422. Fatty acid transport via diffusion
   Gamma-linolenic acid [extracellular space] ⇌ Gamma-linolenic acid [cytosol]
   MetaNetX MNXR101114

1423. ATP-binding Cassette (ABC) TCDB:3.A.1.211.1
   ATP [cytosol] + H2O [cytosol] + Gamma-linolenic acid [cytosol] → ADP [cytosol] + H+ [cytosol] + Gamma-linolenic acid [extracellular space] + Phosphate [cytosol]
   MetaNetX MNXR105492

1424. D-proline transport, extracellular
   D-Proline [cytosol] ⇌ D-Proline [extracellular space]
   MetaNetX MNXR103209

1425. D-proline reversible transport via proton symport
   H+ [extracellular space] + D-Proline [extracellular space] ⇌ H+ [cytosol] + D-Proline [cytosol]
   Genes: LOC100765800 or LOC100766093
   MetaNetX MNXR103188

1426. Fatty acid transport via diffusion
   Stearidonic acid C18:4, n-3 [extracellular space] ⇌ Stearidonic acid C18:4, n-3 [cytosol]
   MetaNetX MNXR104604

1427. ATP-binding Cassette (ABC) TCDB:3.A.1.211.1
   ATP [cytosol] + H2O [cytosol] + Stearidonic acid C18:4, n-3 [cytosol] → ADP [cytosol] + H+ [cytosol] + Phosphate [cytosol] + Stearidonic acid C18:4, n-3 [extracellular space]
   MetaNetX MNXR105489

1428. Fatty acid transport
   Tetradecanoate (n-C14:0) [extracellular space] ⇌ Tetradecanoate (n-C14:0) [cytosol]
   Genes: Slc27a1 or Slc27a6
   MetaNetX MNXR99092

1429. ATP-binding Cassette (ABC) TCDB:3.A.1.211.1
   ATP [cytosol] + H2O [cytosol] + Tetradecanoate (n-C14:0) [cytosol] → ADP [cytosol] + H+ [cytosol] + Phosphate [cytosol] + Tetradecanoate (n-C14:0) [extracellular space]
   MetaNetX MNXR105500

1430. ATP-binding Cassette (ABC) TCDB:3.A.1.211.1
   ATP [cytosol] + Dodecanoate (n-C12:0) [cytosol] + H2O [cytosol] → ADP [cytosol] + Dodecanoate (n-C12:0) [extracellular space] + H+ [cytosol] + Phosphate [cytosol]
   MetaNetX MNXR105499

1431. Proposed Fatty Acid Transporter (FAT) TCDB:4.C.1.1.5
   Dodecanoate (n-C12:0) [extracellular space] → Dodecanoate (n-C12:0) [cytosol]
   MetaNetX MNXR97211

1432. Zinc (Zn2+)-Iron (Fe2+) Permease (ZIP), TCDB:2.A.55.2.3
   Zinc [extracellular space] + H+ [extracellular space] → Zinc [cytosol] + H+ [cytosol]
   MetaNetX MNXR105981

1433. Cation Diffusion Facilitator (CDF) TCDB:2.A.4.2.3
   Zinc [cytosol] → Zinc [extracellular space]
   Rhea 29353, 29351; MetaNetX MNXR105280

Subsystem: TRANSPORT, EXTRACELLULAR